Reaction: H2O + Arbutin <-> beta-D-Glucose + Hydroquinone (SABIO-RK)

Arabidopsis thaliana: beta-glucosidase (EC 3.2.1.21), BGLU46 (O80690). Source: Arabidopsis thaliana beta-Glucosidases BGLU45 and BGLU46 hydrolyse monolignol glucosides (PMID 16814332).
  - H2O + Arbutin => beta-D-Glucose + Hydroquinone; tissue shoot